pyruvate carboxylase subunit B
KEGG ortholog K01960
Symbol: pycB
EC: 6.4.1.1

Reactions catalysed
  ATP + Pyruvate + HCO3- <=> ADP + Orthophosphate + Oxaloacetate (R00344)

Pathways
  Citrate cycle (TCA cycle) (map00020)
  Pyruvate metabolism (map00620)
  Carbon fixation pathways in prokaryotes (map00720)
  Metabolic pathways (map01100)
  Microbial metabolism in diverse environments (map01120)
  Carbon metabolism (map01200)
  Biosynthesis of amino acids (map01230)

Modules
  Reductive citrate cycle (Arnon-Buchanan cycle) (M00173)
  Incomplete reductive citrate cycle, acetyl-CoA => oxoglutarate (M00620)

Functional classification
  Enzymes > 6. Ligases > 6.4  Forming carbon-carbon bonds > 6.4.1  Ligases that form carbon-carbon bonds (only sub-subclass identified to date) > 6.4.1.1  pyruvate carboxylase

Genes in model organisms
  Pseudomonas aeruginosa PAO1: PA5435

Cross-references
  COG: COG0511 COG5016
  GO: 0004736

References
  Lai H et al. Identification of pyruvate carboxylase genes in Pseudomonas aeruginosa PAO1 and development of a P. aeruginosa-based overexpression system for alpha4- and alpha4beta4-type pyruvate carboxylases. Appl Environ Microbiol 72:7785-92 (2006) doi:10.1128/AEM.01564-06
  Mukhopadhyay B et al. A stable archaeal pyruvate carboxylase from the hyperthermophile Methanococcus jannaschii. Arch Microbiol 174:406-14 (2000) doi:10.1007/s002030000225
